Automatic matches of the figure's words to Homo sapiens gene names (unchecked): MAPK1, MAPK3, PLCD4, AKT1, AKT3, MAPK14, MAPK11, PLCE1, MAPK13, MAPK12, AKT2, GPR39, MAPK10, PLCD3, PLCB1, PLCB3, PLCG1, PLCB2, PLCG2, MAPK9, PLCD1, PLCB4, PLCZ1, MAPK8

Caption: Proposed schematic pathway showing ZnR/GPR39-mediated Zn2+signaling. The model suggests that ZnR/GPR39 is the major link between changes in extracellular Zn and physiological cell function in vascular cells, such as survival and proliferation, inflammation, and vascular tone.
Paper: Zinc regulates vascular endothelial cell activity through zinc-sensing receptor ZnR/GPR39. Donghui Zhu, et al. Am J Physiol Cell Physiol. 2018 Apr 1;314(4):C404-C414. PMC5966790, Fig. 7
Pathway figure: Proposed schematic pathway showing ZnR/GPR39-mediated Zn2+signaling
